Pathway figure: VEGFR-2 signaling and 4 types of anti-angiogenic agents
Paper: Anti-Angiogenic Therapy in the Treatment of Non-Small Cell Lung Cancer. Wentao Tian, et al. Onco Targets Ther. 2020;13:12113-12129. PMC7699985, F1
Automatic matches of the figure's words to Homo sapiens gene names (unchecked): AN, VEGFA, SRC, CDH1

Caption: VEGFR-2 signaling and 4 types of anti-angiogenic agents. VEGFR-2 activation promotes angiogenesis via up-regulating EC survival and proliferation along with vessel permeability through PI3K-Akt (-eNOS-NO) pathway, TSAd-Src-e-cadherin pathway, PKC-Raf-MEK-MAPK pathway and through regulating the secretion of IP3. Anti-VEGF mAb and anti-VEGFR mAb bind with VEGF-A and VEGFR-2 respectively. Decoy VEGF-trap receptor competitively binds with VEGF-A. VEGFR-TKIs block intracellular signaling of VEGFR-2.
